S-adenosyl-L-methionine biosynthesis in Pseudomonas aeruginosa (strain UCBPP-PA14)

Class: Amino-acid biosynthesis

Sub-pathway: S-adenosyl-L-methionine from L-methionine
Step 1 of 1: S-adenosylmethionine synthase, gene metK (PA14_07090), UniProt Q02TL9, EC 2.5.1.6
  L-methionine + ATP + H2O = S-adenosyl-L-methionine + phosphate + diphosphate [RHEA:21080]
  Cofactors: Mg(2+), K(+)
  Location: Cytoplasm
  Evidence for the pathway: by sequence model
